Relations of Homo sapiens HNRNPCP4 in Comparative Toxicogenomics Database, through Pathway Commons

HNRNPCP4 is affected by S-(1,2-dichlorovinyl)-L-cysteine [PMID 35811015]; lipopolysaccharide [PMID 35811015].